Relations of Homo sapiens OR2B2 in Comparative Toxicogenomics Database, through Pathway Commons

OR2B2 is affected by amiodarone [PMID 19774075]; atrazine [PMID 22378314]; benzo[a]pyrene [PMID 27901495]; crocidolite asbestos [PMID 17331233, 29523930]; paracetamol [PMID 22230336]; sodium arsenite [PMID 29301061].